Biosynthesis of anatoxin-a, homoanatoxin-a in [Oscillatoria] sp. PCC 6506

Organism: [Oscillatoria] sp. PCC 6506 (NCBI taxon 272129)
Biosynthetic class: PKS, Type I; other ('Alkaloid')
Locus: FJ477836.1. Evidence linking the locus to the compound: Enzymatic assays
Annotation: completeness complete, quality questionable.

Compounds
- anatoxin-a: C10H15NO, 165.1154 Da; SMILES CC(=O)C1=CCC[C@@H]2CC[C@H]1N2; bioactivity: neurotoxic; structure evidence: MS/MS [doi:10.1016/j.toxicon.2009.07.017]; database ids pubchem:3034748, cyanometdb:CyanoMetDB_1772
- homoanatoxin-a: C11H17NO, 179.1310 Da; SMILES CCC(=O)C1=CCC[C@@H]2CC[C@H]1N2; bioactivity: neurotoxic at 1.39 micromolar; structure evidence: MS/MS [doi:10.1007/s00216-023-04836-y]; database ids pubchem:126727, cyanometdb:CyanoMetDB_1740

Assembly line
Module 1 on anaE (PKS modular): ketosynthase - acyltransferase - ketoreductase - dehydratase - enoylreductase - ACP
Module 2 on anaF (PKS modular): ketosynthase - acyltransferase - ketoreductase - dehydratase - ACP
Module 3 on anaG (PKS modular): ketosynthase - acyltransferase

Genes, in cluster order
- ACR33072.1: cyclase-like protein
- anaA (ACR33073.1): thioesterase. predicted role: biosynthetic, additional; domain order Thioesterase
- anaB (ACR33074.1): Prolyl-ACP oxidase. predicted role: biosynthetic, additional; domains Acyl-CoA_dh_N, Acyl-CoA_dh_M, Acyl-CoA_dh_1
- anaC (ACR33075.1): Proline adenylation protein. predicted role: biosynthetic, additional; domain order AMP-binding
- anaD (ACR33076.1): Acyl carrier protein. predicted role: biosynthetic, additional
- anaE (ACR33077.1): polyketide synthase. predicted role: biosynthetic; domain order PKS_KS(Hybrid-KS) - PKS_AT - PKS_DH - PKS_ER - PKS_KR - PKS_PP
- anaF (ACR33078.1): polyketide synthase. predicted role: biosynthetic; domain order PKS_KS(Hybrid-KS) - PKS_AT - PKS_DH - PKS_KR - ACP
- anaG (ACR33079.1): polyketide synthase. predicted role: biosynthetic; domain order PKS_KS(Hybrid-KS) - PKS_AT - cMT - ACP
- anaH (ACR33080.1): transposase
- ACR33081.1: putative ATP synthase beta subunit
- ACR33082.1: putative serine/threonine protein kinase. predicted role: regulatory; domains Pkinase
- ACR33083.1: putative SAM-dependent methyltransferase
- ACR33084.1: putative acyl-CoA dehydrogenase
- ACR33085.1: hypothetical conserved protein
- ACR33086.1: putative phosphoglycerate mutase. predicted role: biosynthetic, additional

References: PMID 25108149, PMID 24311576, PMID 21786780, PMID 20675499, PMID 19954230, PMID 19489636, PMID 19447947, PMID 21873484, PMID 23277585, doi:10.1016/j.toxicon.2009.07.017, doi:10.3390/md403228, doi:10.1139/v77-189, doi:10.1007/s00216-023-04836-y, doi:10.1002/etc.5620110306